# NFY
Type: complex
Organism: Homo sapiens
Identifier: SIGNOR-C1
Members: NFYA, NFYB, NFYC

Curated causal relations that act on it:
1. PML-RARalpha (fusion protein) up-regulates the activity of NFY (complex) by binding.
  Evidence (PMID 18025157; Homo sapiens, HEP-3B cell): We show that the ID1 and ID2 promoters are activated by PML-RARalpha but, unexpectedly, not by wild-type RARalpha/RXR. Our data support a model in which the PML-RARalpha fusion protein regulates a novel class of target genes by interaction with the Sp1 and NF-Y transcription factors, without directly binding to the DNA, defining a gain-of-function for the oncoprotein.
2. NFYA (Nuclear transcription factor Y subunit alpha) is a component of NFY (complex).
  Evidence (PMID 9885213; Homo sapiens): Nf-y is one of the best characterized ccaat binding proteins, and its unique structure and evolutionary conservation suggest that it plays a crucial role in transcription of eukaryotic genes.It Is a ubiquitous heteromeric transcription factor, composed of three subunits, nf-ya, nf-yb, and nf-yc, all necessary for dna binding.
3. NFYB (Nuclear transcription factor Y subunit beta) is a component of NFY (complex).
  Evidence (PMID 9885213; Homo sapiens): Nf-y is one of the best characterized ccaat binding proteins, and its unique structure and evolutionary conservation suggest that it plays a crucial role in transcription of eukaryotic genes.It Is a ubiquitous heteromeric transcription factor, composed of three subunits, nf-ya, nf-yb, and nf-yc, all necessary for dna binding.
4. NFYC (Nuclear transcription factor Y subunit gamma) is a component of NFY (complex).
  Evidence (PMID 9885213; Homo sapiens, macrophage, monocyte): Nf-y is one of the best characterized ccaat binding proteins, and its unique structure and evolutionary conservation suggest that it plays a crucial role in transcription of eukaryotic genes.It Is a ubiquitous heteromeric transcription factor, composed of three subunits, nf-ya, nf-yb, and nf-yc, all necessary for dna binding.